The Uncharacterized Prokaryotic Membrane Protein-6 (UPMP6) Family (TC 9.B.400)
============================================================

Transporter Classification Database family. Class 9: Incompletely Characterized Transport Systems; subclass 9.B: Putative transport proteins.

The Uncharacterized Prokaryotic Membrane Protein-6 (UPMP6) Family

Members of this family have about 120 to 150 aas with 4 TMSs. They occur in bacteria and archaea.